MNXR122572: L-phenylalanine carboxy-lyase (oxidative-deaminating)

Reaction: CO2 (MNXM13) + 2-phenylacetaldehyde (MNXM473) + NH4(+) (MNXM729302) + H2O2 (MNXM732620) = H(+) (MNXM1) + O2 (MNXM735438) + L-phenylalanine (MNXM741664) + H2O (WATER)
Mass and charge balanced.
Compounds:
- CO2 (MNXM13; chebi:16526), CO2, charge 0, SMILES O=C=O
- 2-phenylacetaldehyde (MNXM473; chebi:16424), C8H8O, charge 0, SMILES O=CCC1=CC=CC=C1
- NH4(+) (MNXM729302; chebi:28938), H4N, charge 1, SMILES [H][N+]([H])([H])[H]
- H2O2 (MNXM732620; chebi:16240), H2O2, charge 0, SMILES [H]OO[H]
- H(+) (MNXM1; mnx:PROTON), H, charge 1, SMILES [H+]
- O2 (MNXM735438; chebi:15379), O2, charge 0, SMILES O=O
- L-phenylalanine (MNXM741664; chebi:58095), C9H11NO2, charge 0, SMILES [NH3+][C@@H](CC1=CC=CC=C1)C(=O)[O-]
- H2O (WATER; mnx:WATER), H2O, charge 0, SMILES [H]O[H]
EC numbers: 4.1.1.109 (phenylacetaldehyde synthase)

The same reaction in each source database:
- KEGG R11918 (L-phenylalanine carboxy-lyase (oxidative-deaminating)): L-Phenylalanine + Oxygen + H2O <=> Phenylacetaldehyde + CO2 + Ammonia + Hydrogen peroxide
- MetaCyc RXN-8990: H+ + L-phenylalanine + dioxygen + H2O => phenylacetaldehyde + ammonium + hydrogen peroxide + CO2
- Rhea 55532: L-phenylalanine + O2 + H2O + H(+) = 2-phenylacetaldehyde + H2O2 + NH4(+) + CO2
- ModelSEED rxn25282 (RXN-8990.c): H2O + O2 + L-Phenylalanine + H+ = CO2 + NH3 + H2O2 + alpha-Tolualdehyde
- ModelSEED rxn47864: H2O + O2 + L-Phenylalanine + H+ = CO2 + H2O2 + alpha-Tolualdehyde + NH4+
